Isocoumarins
Rattus norvegicus, Comparative Toxicogenomics Database, MeSH D049934

Effects on cell and tissue processes:
- [Sodium Fluoride affects metabolic process] which results in increased abundance of Isocoumarins, in Serum (PMID 34089294)
